# ACX5, acyl-CoA oxidase 5 (Arabidopsis thaliana)

Lipid-related gene in the LIPID MAPS Proteome Database (LMP011212). Gene ID 818138. UniProt Q9ZQP2.

Synonyms: acyl-CoA oxidase 5; T20F21.12; T20F21_12
Alternate names: acyl-CoA oxidase 5
EC Number: 1.3.3.6
Summary: Encodes an acyl-CoA oxidase. Involved in jasmonate biosynthesis. Expressed uniformly in seedlings and throughout development.
Catalytic Activity: Acyl-CoA + O(2) = trans-2,3-dehydroacyl-CoA + H(2)O(2).
Cofactor: Name=FAD; Xref=ChEBI:CHEBI:57692; Evidence={ECO:0000250};
Function: Catalyzes the desaturation of acyl-CoAs to 2-trans- enoyl-CoAs. {ECO:0000250}.
Induction: Not induced by wounding. {ECO:0000269 PubMed:15141068}.
Similarity: Belongs to the acyl-CoA oxidase family. {ECO:0000305}.
Subcellular Location: Peroxisome {ECO:0000305}.
KEGG pathways: Biosynthesis of unsaturated fatty acids; Peroxisome
GO function: acyl-CoA dehydrogenase activity (IEA); acyl-CoA oxidase activity (IEA); flavin adenine dinucleotide binding (IEA)
GO process: defense response to insect (IGI); fatty acid beta-oxidation (IEA); jasmonic acid biosynthetic process (IGI); pollen development (IGI)
GO component: peroxisome (IEA)
Domains: Acyl-CoA dehydrogenase/oxidase C-terminal; Acyl-CoA dehydrogenase/oxidase, N-terminal; Acyl-CoA dehydrogenase/oxidase, N-terminal and middle domain; Acyl-CoA oxidase; Acyl-CoA oxidase, C-terminal; Acyl-CoA oxidase/dehydrogenase, central domain; Acyl-coenzyme A oxidase, N-terminal